Relations of Homo sapiens NDUFB4P11 in Comparative Toxicogenomics Database, through Pathway Commons

NDUFB4P11 is affected by S-(1,2-dichlorovinyl)-L-cysteine [PMID 35811015]; aristolochic acid A [PMID 33212167]; lipopolysaccharide [PMID 35811015].